MNXR189460: cellobiose dehydrogenase (acceptor)

Reaction: AH2 (MNXM1105763) + D-cellobiono-1,5-lactone (MNXM2353) = A (MNXM35) + D-cellobiose (MNXM726888)
Not balanced or not checked.
Compounds:
- AH2 (MNXM1105763; chebi:17499), H4*, charge 0, SMILES [H][*]([H])([H])[H]
- D-cellobiono-1,5-lactone (MNXM2353; chebi:17863), C12H20O11, charge 0, SMILES O=C1O[C@H](CO)[C@@H](O[C@@H]2O[C@H](CO)[C@@H](O)[C@H](O)[C@H]2O)[C@H](O)[C@H]1O
- A (MNXM35; chebi:13193), H4*, charge 0, SMILES [H][*]([H])([H])[H]
- D-cellobiose (MNXM726888; chebi:17057), C12H22O11, charge 0, SMILES OC[C@H]1O[C@@H](O[C@H]2[C@H](O)[C@@H](O)C(O)O[C@@H]2CO)[C@H](O)[C@@H](O)[C@@H]1O
EC numbers: 1.1.99.18 (cellobiose dehydrogenase (acceptor))

The same reaction in each source database:
- Rhea 23484: D-cellobiose + A = D-cellobiono-1,5-lactone + AH2
